norgestimate
Homo sapiens, Comparative Toxicogenomics Database, MeSH C017576

Norgestimate results in decreased activity of protein:
- ABCC2 (PMID 16049127)

Norgestimate affects the localization of protein:
- AR (PMID 17505938)

Norgestimate results in decreased expression of mRNA:
- AR (PMID 17505938)

Interactions in context:
- norgestimate binds to and results in decreased activity of AR protein (PMID 17505938)
- norgestimate binds to and results in increased activity of AR protein (PMID 28478275)
- [Ethinyl Estradiol co-treated with norgestimate] results in increased expression of CRP protein (PMID 16982228)
- [Ethinyl Estradiol co-treated with norgestimate] results in decreased activity of CYP1A2 protein (PMID 16291717)
- [Ethinyl Estradiol co-treated with norgestimate] results in decreased activity of CYP2C19 protein (PMID 16291717)
- [Ethinyl Estradiol co-treated with norgestimate] results in increased expression of F7 protein (PMID 12618251)
- [Ethinyl Estradiol co-treated with norgestimate] results in increased expression of F8 protein (PMID 12618251)
- [Ethinyl Estradiol co-treated with norgestimate] results in increased expression of [FGA protein binds to FGB protein binds to FGG protein] (PMID 12618251)
- norgestimate binds to and affects the activity of PGR protein (PMID 1324557, 15697108)
- [Ethinyl Estradiol co-treated with norgestimate] results in decreased expression of PLAT protein (PMID 12618251)
- [Ethinyl Estradiol co-treated with norgestimate] results in increased activity of PLAT protein (PMID 12618251)
- [Ethinyl Estradiol co-treated with norgestimate] results in increased expression of PLG protein (PMID 12618251)
- [Ethinyl Estradiol co-treated with norgestimate] results in increased expression of PROC protein (PMID 12618251)
- [Ethinyl Estradiol co-treated with norgestimate] results in decreased expression of PROS1 protein (PMID 12618251)
- [Ethinyl Estradiol co-treated with norgestimate] results in increased expression of SERPINA6 protein (PMID 16982228)
- [Ethinyl Estradiol co-treated with norgestimate] results in increased expression of SERPINA7 protein (PMID 16982228)
- [Ethinyl Estradiol co-treated with norgestimate] results in decreased expression of SERPINC1 protein (PMID 12618251)
- [Ethinyl Estradiol co-treated with norgestimate] results in increased expression of SHBG protein (PMID 12586319, 16982228)
